davies_isap_2012 (CellML model, repository ModelEngineering/ExplorerSB)

Publication: PMID 22198175

electrophysiology cardiac

Component Environment
  values: F = 96485 C per mole, K_o = 4 mM, Ca_o = 1.8 mM, Na_o = 150 mM, Cl_o = 154.6 mM, FonRT = 0.0374359 per mV
Component cell
  values: V = -93.2933 mV, l = 0.01 cm, a = 0.0011 cm, stim_offset = 0 ms, stim_period = 1000 ms, stim_duration = 1 ms, stim_amplitude = -80 uA per uF
  vcell = 1000 * pi * a * a * l
  ageo = 2 * pi * a * a + 2 * pi * a * l
  Acap = ageo * 2
  vmyo = vcell * 0.68
  vmito = vcell * 0.26
  vsr = vcell * 0.06
  vnsr = vcell * 0.0552
  vjsr = vcell * 0.0048
  vss = vcell * 0.02
  AF = Acap / F
  past = floor(time / stim_period) * stim_period
  i_Stim = {stim_amplitude if time - past >= stim_offset and time - past <= stim_offset + stim_duration; otherwise 0}
  caiont = ICaL + ICab + IpCa - 2 * INaCa
  naiont = INa + 3 * INaCa + 3 * INaK + INal
  kiont = IKr + IKs + IK1 + IKp - 2 * INaK + Ito + 0.5 * i_Stim
  clont = IClb + Ito2 + 0.5 * i_Stim
  d(V)/dtime = -(naiont + kiont + caiont + clont)
Component INa
  values: GNa = 8.25 mS per uF, H = 0.997655, m = 0.000382187, J = 0.998157
  gNa = GNa * m * m * m * H * J
  INa = gNa * (V - ENa)
  ah = {0 if V >= -40; otherwise 0.135 * exp((80 + V) / (-6.8))}
  aj = {0 if V >= -40; otherwise ((-127140) * exp(0.2444 * V) - 3.474e-05 * exp((-0.04391) * V)) * 1 * (V + 37.78) / (1 + exp(0.311 * (V + 79.23)))}
  bh = {1 / (0.13 * (1 + exp((V + 10.66) / (-11.1)))) if V >= -40; otherwise 3.56 * exp(0.079 * V) + 310000 * exp(0.35 * V)}
  bj = {0.3 * exp((-2.535e-07) * V) / (1 + exp((-0.1) * (V + 32))) if V >= -40; otherwise 0.1212 * exp((-0.01052) * V) / (1 + exp((-0.1378) * (V + 40.14)))}
  am = 0.32 * 1 * (V + 47.13) / (1 - exp((-0.1) * (V + 47.13)))
  bm = 0.08 * exp((-V) / 11)
  d(H)/dtime = ah * (1 - H) - bh * H
  d(m)/dtime = am * (1 - m) - bm * m
  d(J)/dtime = aj * (1 - J) - bj * J
Component ICaL
  values: d = 5.38068e-07, dp = 8.99805, f = 0.999987, fca = 0.961568, fca2 = 0.854262, f2 = 0.989082, pca = 0.000243 L per F ms, gacai = 1, gacao = 0.341, tau_pow_calcium = 10 ms
  ibarca = pca * 4 * (V - 15) * F * FonRT * (gacai * Ca_ss * exp(2 * (V - 15) * FonRT) - gacao * Ca_o) / (exp(2 * (V - 15) * FonRT) - 1)
  ICaL = d^dp * f * f2 * fca * fca2 * ibarca
  dss = 1 / (1 + exp((-(V - 4)) / 6.74))
  taud = 0.59 + 0.8 * exp(0.052 * (V + 13)) / (1 + exp(0.132 * (V + 13)))
  fss = 0.7 / (1 + exp((V + 17.12) / 7)) + 0.3
  f2ss = 0.77 / (1 + exp((V + 17.12) / 7)) + 0.23
  tauf = 1 / (0.2411 * exp(-(0.045 * (V - 9.6914))^2) + 0.0529)
  tauf2 = 1 / (0.0423 * exp(-(0.059 * (V - 18.5726))^2) + 0.0054)
  dpss = 9 - 8 / (1 + exp((-(V + 65)) / 3.4))
  fcass = 0.3 / (1 - ICaL / 0.05) + 0.55 / (1 + Ca_ss / 0.003) + 0.15
  fca2ss = 1 / (1 - ICaL / 0.01)
  taufca = 10 * CaMKactive / (0.15 + CaMKactive) + 1 / (1 + Ca_ss / 0.003) + 0.5
  taufca2 = 300 / (1 + exp((-ICaL - 0.175) / 0.04)) + 125
  d(d)/dtime = (dss - d) / taud
  d(dp)/dtime = (dpss - dp) / tau_pow_calcium
  d(f)/dtime = (fss - f) / tauf
  d(f2)/dtime = (f2ss - f2) / tauf2
  d(fca)/dtime = (fcass - fca) / taufca
  d(fca2)/dtime = (fca2ss - fca2) / taufca2
Component IK1
  values: GK1 = 0.5 mS per uF
  ak1 = 1.02 / (1 + exp(0.2385 * (V - EK - 59.215)))
  bk1 = (0.49124 * exp(0.08032 * (V - EK + 5.476)) + 1 * exp(0.06175 * (V - EK - 594.31))) / (1 + exp((-0.5143) * (V - EK + 4.753)))
  IK1 = GK1 * sqrt(K_o / 4) * ak1 / (ak1 + bk1) * (V - EK)
Component IKr
  values: GKrMax = 0.0138542 mS per uF, xr = 0.255982
  gkr = GKrMax * sqrt(K_o / 4)
  r = 1 / (1 + 2.5 * exp(0.1 * (V + 28)))
  IKr = gkr * xr * r * (V - EK)
  xrss = 1 / (1 + exp(-2.182 - 0.1819 * V))
  tauxr = 43 + 1 / (exp(-5.495 + 0.1691 * V) + exp(-7.677 - 0.0128 * V))
  d(xr)/dtime = (xrss - xr) / tauxr
Component IKs
  values: gks_max = 0.00746925 mS per uF, xs1 = 0.0147449, xs2 = 0.0147505
  gks = gks_max * (1 + 0.6 / (1 + (3.8e-05 / Ca_i)^1.4))
  xss = 1 / (1 + exp((-(V - 10.5)) / 24.7))
  tauxs = 1 / (7.61e-05 * (V + 44.6) / (1 - exp((-9.97) * (V + 44.6))) + 0.00036 * (V - 0.55) / (exp(0.128 * (V - 0.55)) - 1))
  IKs = gks * xs1 * xs2 * (V - EKs)
  d(xs1)/dtime = (xss - xs1) / tauxs
  d(xs2)/dtime = (xss - xs2) / tauxs / 2
Component Ito
  values: gitodv = 0.1805 mS per uF, ydv = 0.00894975, ydv2 = 0.999992, zdv = 0.787997, Cto = 300 mV
  rv = {exp(V / Cto) if V <= 0; otherwise 1}
  ay = 25 * exp((V - 40) / 25) / (1 + exp((V - 40) / 25))
  by = 25 * exp((-(V + 90)) / 25) / (1 + exp((-(V + 90)) / 25))
  ay2 = 0.03 / (1 + exp((V + 60) / 5))
  by2 = 0.2 * exp((V + 25) / 5) / (1 + exp((V + 25) / 5))
  ay3 = 0.00225 / (1 + exp((V + 60) / 5))
  by3 = 0.1 * exp((V + 25) / 5) / (1 + exp((V + 25) / 5))
  Ito = gitodv * ydv^3 * ydv2 * zdv * rv * (V - EK)
  d(ydv)/dtime = ay * (1 - ydv) - by * ydv
  d(ydv2)/dtime = ay2 * (1 - ydv2) - by2 * ydv2
  d(zdv)/dtime = ay3 * (1 - zdv) - by3 * zdv
Component INaK
  values: kmnai = 10 mM, kmko = 1.5 mM, ibarnak = 0.61875 uA per uF
  sigma = (exp(Na_o / 67.3) - 1) / 7
  fnak = 1 / (1 + 0.1245 * exp((-0.1) * V * FonRT) + 0.0365 * sigma * exp((-V) * FonRT))
  INaK = ibarnak * fnak * 1 / (1 + (kmnai / Na_i)^2) * K_o / (K_o + kmko)
Component INaCa
  values: KmCa = 0.000125 mM, NCXmax = 5.85 uA per uF, ksat = 0.27, eta = 0.35, KmNai = 12.3 mM, KmNao = 87.5 mM, KmCai = 0.0036 mM, KmCao = 1.3 mM
  ca_i_NaCa = 1.5 * Ca_i
  allo = 1 / (1 + (KmCa / ca_i_NaCa)^2)
  num = Na_i^3 * Ca_o * exp(eta * V * FonRT) - Na_o^3 * ca_i_NaCa * exp((eta - 1) * V * FonRT)
  denom1 = 1 + ksat * exp((eta - 1) * V * FonRT)
  denom2 = KmCao * Na_i^3 + KmNao^3 * ca_i_NaCa + KmNai^3 * Ca_o * (1 + ca_i_NaCa / KmCai)
  denom3 = KmCai * Na_o^3 * (1 + (Na_i / KmNai)^3) + Na_i^3 * Ca_o + Na_o^3 * ca_i_NaCa
  INaCa = NCXmax * allo * num / (denom1 * (denom2 + denom3))
Component IKp
  IKp = 0.00276 * (V - EK) / (1 + exp((7.488 - V) / 5.98))
Component IpCa
  values: ibarpca = 0.0575 uA per uF, kmpca = 0.0005 mM
  IpCa = ibarpca * Ca_i / (kmpca + Ca_i)
Component ICab
  values: GCab = 7.98034e-07 L per F ms
  ICab = GCab * V * F * FonRT * (Ca_i * exp(2 * V * FonRT) - 0.341 * Ca_o) / (exp(2 * V * FonRT) - 1)
Component Ito2
  values: PCl = 4e-07 L per F ms, AA = 0.00149692, Kmto2 = 0.1502 mM
  Ito2_max = PCl * V * F * FonRT * (Cl_i - Cl_o * exp(V * FonRT)) / (1 - exp(V * FonRT))
  AAss = 1 / (1 + Kmto2 / Ca_ss)
  Ito2 = Ito2_max * AA
  d(AA)/dtime = (AAss - AA) / 1
Component IClb
  values: GClb = 0.000225 mS per uF
  IClb = GClb * (V - ECl)
Component INal
  values: GNaL = 0.011 mS per uF, mL = 0.000382187, hL = 0.48813
  INal = GNaL * mL^3 * hL * (V - ENa)
  amL = 0.32 * 1 * (V + 47.13) / (1 - exp((-0.1) * (V + 47.13)))
  bmL = 0.08 * exp((-V) / 11)
  hLss = 1 / (1 + exp((V + 91) / 6.1))
  d(mL)/dtime = amL * (1 - mL) - bmL * mL
  d(hL)/dtime = (hLss - hL) / 600
Component reversal_potentials
  values: prnak = 0.01833
  ENa = ln(Na_o / Na_i) / FonRT
  EK = ln(K_o / K_i) / FonRT
  EKs = ln((K_o + prnak * Na_o) / (K_i + prnak * Na_i)) / FonRT
  ECl = (-ln(Cl_o / Cl_i)) / FonRT
Component Irel
  values: dtau_rel_max = 10 ms, CaMK0 = 0.05, Km = 0.0015 mM, KmCaMK = 0.15, CaMKtrap = 0.0971591, ro = -1.07544e-32, ri = 0.716605
  CaMKbound = CaMK0 * (1 - CaMKtrap) / (1 + Km / Ca_ss)
  CaMKactive = CaMKbound + CaMKtrap
  Grel = 3000 * vg
  vg = 1 / (1 + exp((ibarca + 13) / 5))
  cafac = 1 / (1 + exp((ICaL + 0.05) / 0.015))
  dro_inf = Ca_jsr^1.9 / (Ca_jsr^1.9 + (49.28 * Ca_ss / (Ca_ss + 0.0028))^1.9)
  dtau_rel = dtau_rel_max * CaMKactive / (KmCaMK + CaMKactive)
  ross = dro_inf / ((1 / ICaL)^2 + 1)
  riss = 1 / (1 + exp((Ca_ss - 0.0004 + 0.002 * cafac) / 2.5e-05))
  tauri = 3 + dtau_rel + (350 - dtau_rel) / (1 + exp((Ca_ss - 0.003 + 0.003 * cafac) / 0.0002))
  irelcicr = Grel * ro * ri * (Ca_jsr - Ca_ss)
  d(ro)/dtime = (ross - ro) / 3
  d(ri)/dtime = (riss - ri) / tauri
  d(CaMKtrap)/dtime = 0.05 * CaMKactive * (CaMKactive - CaMKtrap) - 0.00068 * CaMKtrap
Component Iup_Ileak
  values: dKmPLBmax = 0.00017 mM, dJupmax = 0.75, iupmax = 0.004375 mM per ms, Kmup = 0.00092 mM, nsrmax = 15 mM
  dKmPLB = dKmPLBmax * CaMKactive / (KmCaMK + CaMKactive)
  dJup = dJupmax * CaMKactive / (KmCaMK + CaMKactive)
  iup = (dJup + 1) * iupmax * Ca_i / (Ca_i + Kmup - dKmPLB)
  ileak = iupmax * Ca_nsr / nsrmax
Component Idiff_Itr
  idiff = (Ca_ss - Ca_i) / 0.2
  itr = (Ca_nsr - Ca_jsr) / 120
Component Na
  values: Na_i = 17.9964 mM, CTNaClmax = 9.8443e-06 mM per ms
  CTNaCl = CTNaClmax * (ENa - ECl)^4 / ((ENa - ECl)^4 + 87.8251^4)
  d(Na_i)/dtime = (-naiont) * AF / vmyo + CTNaCl
Component K
  values: K_i = 134.556 mM, CTKClmax = 7.0756e-06 mM per ms
  CTKCl = CTKClmax * (EK - ECl) / (EK - ECl + 87.8251)
  d(K_i)/dtime = (-kiont) * AF / vmyo + CTKCl
Component Cl
  values: Cl_i = 20.1544 mM
  d(Cl_i)/dtime = clont * AF / vmyo + CTNaCl + CTKCl
Component Ca
  values: Ca_i = 0.000223768 mM, Ca_jsr = 4.12706 mM, Ca_nsr = 4.14835 mM, Ca_ss = 0.000225131 mM, kmt = 0.0005 mM, kmc = 0.00238 mM, tbar = 0.07 mM, cbar = 0.05 mM, kmcsqn = 0.8 mM, csqnbar = 10 mM, BSRmax = 0.047 mM, KmBSR = 0.00087 mM, BSLmax = 1.124 mM, KmBSL = 0.0087 mM
  d(Ca_i)/dtime = bmyo * ((-(ICab + IpCa - 2 * INaCa)) * AF / (vmyo * 2) + (ileak - iup) * vnsr / vmyo + idiff * vss / vmyo)
  d(Ca_ss)/dtime = bss * ((-ICaL) * AF / (vss * 2) + irelcicr * vjsr / vss - idiff)
  d(Ca_nsr)/dtime = iup - itr * vjsr / vnsr - ileak
  d(Ca_jsr)/dtime = bcsqn * (itr - irelcicr)
  bcsqn = 1 / (1 + kmcsqn * csqnbar / (Ca_jsr + kmcsqn)^2)
  bmyo = 1 / (1 + cbar * kmc / (Ca_i + kmc)^2 + kmt * tbar / (Ca_i + kmt)^2)
  bss = 1 / (1 + BSRmax * KmBSR / (KmBSR + Ca_ss)^2 + BSLmax * KmBSL / (KmBSL + Ca_ss)^2)